Caption: DAS: Diallyl sulfide; ROS: Reactive oxygen species; BHA: Butylated hydroxyanisole; MAPK: Mitogen-activated protein kinase; PKC: Protein kinase C; MEK: Mitogen-activated kinase kinase, Nrf2: Nuclear factor-erythroid2-related factor 2; Erk1: Extracellular signal-regulated kinases; JNK: c-Jun N-terminal kinase; ARE: Antioxidant response element; XRE: Xenobiotic response element; TRE: 12-O-tetradecanoylphorbol-13-acetate response element.
Paper: Ethanol-Mediated Regulation of Cytochrome P450 2A6 Expression in Monocytes: Role of Oxidative Stress-Mediated PKC/MEK/Nrf2 Pathway. Mengyao Jin, et al. PLoS One. 2012;7(4):e35505. PMC3329463, Figure 6
Pathway figure: Ethanol-Mediated Regulation of Cytochrome P450 2A6 Expression in Monocytes: Role of Oxidative Stress-Mediated PKC/MEK/Nrf2 Pathway
